Picrotoxin
Morone americana, Comparative Toxicogenomics Database, MeSH D010852

Interactions in context:
- Picrotoxin results in decreased activity of [GABRR1 protein binds to GABRG2 protein] (PMID 12106692)
